Relations of Homo sapiens WASH6P in Comparative Toxicogenomics Database, through Pathway Commons

WASH6P is affected by aristolochic acid A [PMID 33212167]; caffeine [PMID 35688186]; sodium arsenite [PMID 34032870].